Ortholog: syntaxin of plants SYP7
KEGG ortholog K08506
Symbol: SYP7

[Pathways]
SNARE interactions in vesicular transport (map04130)

[Functional classification]
KEGG Orthology (KO) > Brite Hierarchies > Protein families: genetic information processing > Membrane trafficking
Membrane trafficking > SNARE > SNAP-25[C] (Qc) > Syp7

[Genes in model organisms]
Arabidopsis thaliana (thale cress): SYP71, SYP72, SYP73
Oryza sativa japonica (Japanese rice): 4339549, 4346842

[References]
Tyrrell M et al. Selective targeting of plasma membrane and tonoplast traffic by inhibitory (dominant-negative) SNARE fragments. Plant J 51:1099-115 (2007) doi:10.1111/j.1365-313X.2007.03206.x
